Relations of Homo sapiens 1-acylglycerone 3-phosphate(2-) in Recon X, through Pathway Commons
The pairs below are inferred automatically from reactions and complexes. Any citations are for those, not for the pair itself.

1-acylglycerone 3-phosphate(2-) is produced from 1-acyl-sn-glycerol 3-phosphate(2-) [PMID 7669785].
1-acylglycerone 3-phosphate(2-) is used to produce 1-acyl-sn-glycerol 3-phosphate(2-) [PMID 7669785].